Catechin (part 2 of 5)
Homo sapiens, Comparative Toxicogenomics Database, MeSH D002392

- [Catechin co-treated with Grape Seed Proanthocyanidins] results in decreased expression of DIS3L2 mRNA (PMID 24763279)
- [Catechin co-treated with Grape Seed Proanthocyanidins] results in decreased expression of DNAAF1 mRNA (PMID 24763279)
- [Catechin co-treated with Grape Seed Proanthocyanidins] results in decreased expression of DNAJC9 mRNA (PMID 24763279)
- [Catechin co-treated with Grape Seed Proanthocyanidins] results in increased expression of DNMT3B mRNA (PMID 24763279)
- [Catechin co-treated with Grape Seed Proanthocyanidins] results in increased expression of DOP1A mRNA (PMID 24763279)
- [Catechin co-treated with Grape Seed Proanthocyanidins] results in increased expression of DPF3 mRNA (PMID 24763279)
- [Catechin co-treated with Grape Seed Proanthocyanidins] results in decreased expression of DPY19L2P1 mRNA (PMID 24763279)
- [Catechin co-treated with Grape Seed Proanthocyanidins] results in decreased expression of DPY19L4 mRNA (PMID 24763279)
- [Catechin co-treated with Grape Seed Proanthocyanidins] results in increased expression of DR1 mRNA (PMID 24763279)
- [Catechin co-treated with Grape Seed Proanthocyanidins] results in increased expression of DRC7 mRNA (PMID 24763279)
- [Catechin co-treated with Grape Seed Proanthocyanidins] results in increased expression of DSCR10 mRNA (PMID 24763279)
- [Catechin co-treated with Grape Seed Proanthocyanidins] results in increased expression of DUSP1 mRNA (PMID 24763279)
- [Oxygen deficiency co-treated with Catechin] results in decreased expression of DUSP1 mRNA (PMID 35883890)
- [Catechin co-treated with Grape Seed Proanthocyanidins] results in decreased expression of DUSP12 mRNA (PMID 24763279)
- [Catechin co-treated with Grape Seed Proanthocyanidins] results in increased expression of DYNLT4 mRNA (PMID 24763279)
- [Catechin co-treated with Grape Seed Proanthocyanidins] results in decreased expression of ECHDC2 mRNA (PMID 24763279)
- [Catechin co-treated with Grape Seed Proanthocyanidins] results in increased expression of ECHS1 mRNA (PMID 24763279)
- [Catechin co-treated with Grape Seed Proanthocyanidins] results in decreased expression of EEF1B2 mRNA (PMID 24763279)
- [Catechin co-treated with Grape Seed Proanthocyanidins] results in increased expression of EGLN1 mRNA (PMID 24763279)
- [Catechin co-treated with Grape Seed Proanthocyanidins] results in decreased expression of EIF4E1B mRNA (PMID 24763279)
- [Catechin co-treated with Grape Seed Proanthocyanidins] results in decreased expression of EIF4EBP2 mRNA (PMID 24763279)
- [Catechin co-treated with Grape Seed Proanthocyanidins] results in increased expression of ELK1 mRNA (PMID 24763279)
- [Catechin co-treated with Grape Seed Proanthocyanidins] results in decreased expression of ELOA mRNA (PMID 24763279)
- [Catechin co-treated with Grape Seed Proanthocyanidins] results in decreased expression of ENDOV mRNA (PMID 24763279)
- [Catechin co-treated with Grape Seed Proanthocyanidins] results in increased expression of ENG mRNA (PMID 24763279)
- [Catechin co-treated with Grape Seed Proanthocyanidins] results in decreased expression of EOLA2 mRNA (PMID 24763279)
- [Catechin co-treated with Grape Seed Proanthocyanidins] results in decreased expression of EPHA5 mRNA (PMID 24763279)
- [Catechin co-treated with Grape Seed Proanthocyanidins] results in increased expression of EPHB4 mRNA (PMID 24763279)
- [Catechin co-treated with Grape Seed Proanthocyanidins] results in decreased expression of EPX mRNA (PMID 24763279)
- [Catechin co-treated with Grape Seed Proanthocyanidins] results in decreased expression of ERAP1 mRNA (PMID 24763279)
- [Catechin co-treated with Grape Seed Proanthocyanidins] results in decreased expression of ERV18-1 mRNA (PMID 24763279)
- [Catechin co-treated with Grape Seed Proanthocyanidins] results in decreased expression of ETV1 mRNA (PMID 24763279)
- [Catechin co-treated with Grape Seed Proanthocyanidins] results in increased expression of F8A1 mRNA (PMID 24763279)
- [Catechin co-treated with Grape Seed Proanthocyanidins] results in increased expression of F8A2 mRNA (PMID 24763279)
- [Catechin co-treated with Grape Seed Proanthocyanidins] results in decreased expression of FAM120A2P mRNA (PMID 24763279)
- [Catechin co-treated with Grape Seed Proanthocyanidins] results in increased expression of FAM131A mRNA (PMID 24763279)
- [Catechin co-treated with Grape Seed Proanthocyanidins] results in decreased expression of FAM181A-AS1 mRNA (PMID 24763279)
- [Catechin co-treated with Grape Seed Proanthocyanidins] results in decreased expression of FAM193B mRNA (PMID 24763279)
- [Catechin co-treated with Grape Seed Proanthocyanidins] results in decreased expression of FAM238A mRNA (PMID 24763279)
- [Catechin co-treated with Grape Seed Proanthocyanidins] results in decreased expression of FAM43B mRNA (PMID 24763279)
- [Catechin co-treated with Grape Seed Proanthocyanidins] results in decreased expression of FAM72D mRNA (PMID 24763279)
- [Catechin co-treated with Grape Seed Proanthocyanidins] results in increased expression of FAM83H mRNA (PMID 24763279)
- [Catechin co-treated with Grape Seed Proanthocyanidins] results in increased expression of FBXL16 mRNA (PMID 24763279)
- [Catechin co-treated with Grape Seed Proanthocyanidins] results in increased expression of FBXO27 mRNA (PMID 24763279)
- [Catechin co-treated with Grape Seed Proanthocyanidins] results in increased expression of FBXO28 mRNA (PMID 24763279)
- [Catechin co-treated with Grape Seed Proanthocyanidins] results in increased expression of FCN3 mRNA (PMID 24763279)
- [Catechin co-treated with Grape Seed Proanthocyanidins] results in decreased expression of FERMT3 mRNA (PMID 24763279)
- [Catechin co-treated with Grape Seed Proanthocyanidins] results in increased expression of FGFR4 mRNA (PMID 24763279)
- [Catechin co-treated with Grape Seed Proanthocyanidins] results in decreased expression of FLRT2 mRNA (PMID 24763279)
- [Catechin co-treated with Grape Seed Proanthocyanidins] results in increased expression of FMN1 mRNA (PMID 24763279)
- [Catechin co-treated with Grape Seed Proanthocyanidins] results in decreased expression of FMO5 mRNA (PMID 24763279)
- Catechin inhibits the reaction [Viper Venoms results in increased degradation of FN1 protein] (PMID 32830399)
- [Catechin co-treated with Grape Seed Proanthocyanidins] results in increased expression of FOXF1 mRNA (PMID 24763279)
- [Catechin co-treated with Grape Seed Proanthocyanidins] results in increased expression of FOXO3 mRNA (PMID 24763279)
- [Catechin co-treated with Grape Seed Proanthocyanidins] results in increased expression of FOXP1 mRNA (PMID 24763279)
- [Catechin co-treated with Grape Seed Proanthocyanidins] results in decreased expression of FOXP3 mRNA (PMID 24763279)
- [Catechin co-treated with Grape Seed Proanthocyanidins] results in decreased expression of FRMD5 mRNA (PMID 24763279)
- [Catechin co-treated with Grape Seed Proanthocyanidins] results in increased expression of FSCN2 mRNA (PMID 24763279)
- [Catechin co-treated with Grape Seed Proanthocyanidins] results in decreased expression of FSTL4 mRNA (PMID 24763279)
- [Catechin co-treated with Grape Seed Proanthocyanidins] results in increased expression of FTHL17 mRNA (PMID 24763279)
- [Catechin co-treated with Grape Seed Proanthocyanidins] results in decreased expression of FUCA2 mRNA (PMID 24763279)
- [Catechin co-treated with Grape Seed Proanthocyanidins] results in increased expression of FUNDC1 mRNA (PMID 24763279)
- [Catechin co-treated with Grape Seed Proanthocyanidins] results in decreased expression of FUT3 mRNA (PMID 24763279)
- [Catechin co-treated with Grape Seed Proanthocyanidins] results in decreased expression of FZD5 mRNA (PMID 24763279)
- [Catechin co-treated with Grape Seed Proanthocyanidins] results in decreased expression of GAPT mRNA (PMID 24763279)
- [Catechin co-treated with Grape Seed Proanthocyanidins] results in decreased expression of GATA3-AS1 mRNA (PMID 24763279)
- [Catechin co-treated with Grape Seed Proanthocyanidins] results in decreased expression of GCKR mRNA (PMID 24763279)
- [Oxygen deficiency co-treated with Catechin] results in increased expression of GCLC mRNA (PMID 35883890)
- [Catechin co-treated with Grape Seed Proanthocyanidins] results in decreased expression of GCNT7 mRNA (PMID 24763279)
- [Catechin co-treated with Grape Seed Proanthocyanidins] results in decreased expression of GDF3 mRNA (PMID 24763279)
- [Catechin co-treated with Grape Seed Proanthocyanidins] results in decreased expression of GEMIN7 mRNA (PMID 24763279)
- [Catechin co-treated with Grape Seed Proanthocyanidins] results in decreased expression of GFOD1 mRNA (PMID 24763279)
- [Catechin co-treated with Grape Seed Proanthocyanidins] results in increased expression of GFY mRNA (PMID 24763279)
- [Catechin co-treated with Grape Seed Proanthocyanidins] results in increased expression of GGACT mRNA (PMID 24763279)
- [Catechin co-treated with Grape Seed Proanthocyanidins] results in increased expression of GID8 mRNA (PMID 24763279)
- [Catechin co-treated with Grape Seed Proanthocyanidins] results in decreased expression of GIMAP1 mRNA (PMID 24763279)
- [Catechin co-treated with Grape Seed Proanthocyanidins] results in increased expression of GINM1 mRNA (PMID 24763279)
- [Catechin co-treated with Grape Seed Proanthocyanidins] results in increased expression of GJA8 mRNA (PMID 24763279)
- [Catechin co-treated with Grape Seed Proanthocyanidins] results in increased expression of GJC3 mRNA (PMID 24763279)
- [Catechin co-treated with Grape Seed Proanthocyanidins] results in decreased expression of GLDN mRNA (PMID 24763279)
- [Catechin co-treated with Grape Seed Proanthocyanidins] results in increased expression of GLYATL3 mRNA (PMID 24763279)
- [Catechin co-treated with Grape Seed Proanthocyanidins] results in increased expression of GNA13 mRNA (PMID 24763279)
- [Catechin co-treated with Grape Seed Proanthocyanidins] results in increased expression of GNRH2 mRNA (PMID 24763279)
- [Catechin co-treated with Grape Seed Proanthocyanidins] results in increased expression of GOLM2 mRNA (PMID 24763279)
- [Catechin co-treated with Grape Seed Proanthocyanidins] results in decreased expression of GPAA1 mRNA (PMID 24763279)
- [Catechin co-treated with Grape Seed Proanthocyanidins] results in increased expression of GPR101 mRNA (PMID 24763279)
- [Catechin co-treated with Grape Seed Proanthocyanidins] results in increased expression of GPR176 mRNA (PMID 24763279)
- [Catechin co-treated with Grape Seed Proanthocyanidins] results in increased expression of GPR32 mRNA (PMID 24763279)
- [Catechin co-treated with Grape Seed Proanthocyanidins] results in decreased expression of GPR88 mRNA (PMID 24763279)
- [Catechin co-treated with Grape Seed Proanthocyanidins] results in increased expression of GPS2 mRNA (PMID 24763279)
- [Catechin co-treated with Grape Seed Proanthocyanidins] results in increased expression of GRHL3 mRNA (PMID 24763279)
- [Catechin co-treated with Grape Seed Proanthocyanidins] results in increased expression of GRIK4 mRNA (PMID 24763279)
- [Catechin co-treated with Grape Seed Proanthocyanidins] results in decreased expression of GRIN2A mRNA (PMID 24763279)
- [Catechin co-treated with Grape Seed Proanthocyanidins] results in increased expression of GSTM5 mRNA (PMID 24763279)
- [Catechin co-treated with Grape Seed Proanthocyanidins] results in increased expression of GTF2A2 mRNA (PMID 24763279)
- [Catechin co-treated with Grape Seed Proanthocyanidins] results in decreased expression of GTF3C2 mRNA (PMID 24763279)
- [Catechin co-treated with Grape Seed Proanthocyanidins] results in decreased expression of GYS1 mRNA (PMID 24763279)
- [Catechin co-treated with Grape Seed Proanthocyanidins] results in increased expression of H2AC21 mRNA (PMID 24763279)
- [Catechin co-treated with Grape Seed Proanthocyanidins] results in increased expression of H2AC6 mRNA (PMID 24763279)
- [Catechin co-treated with Grape Seed Proanthocyanidins] results in decreased expression of H2ACP1 mRNA (PMID 24763279)
- Catechin inhibits the reaction [[4-(N-methyl-N-nitrosamino)-1-(3-pyridyl)-1-butanone co-treated with Benzo(a)pyrene] results in increased phosphorylation of H2AX protein] (PMID 21882252)
- [Catechin co-treated with Grape Seed Proanthocyanidins] results in increased expression of H2AZ1 mRNA (PMID 24763279)
- [Catechin co-treated with Grape Seed Proanthocyanidins] results in increased expression of H2AZ2 mRNA (PMID 24763279)
- [Catechin co-treated with Grape Seed Proanthocyanidins] results in increased expression of H2BC18 mRNA (PMID 24763279)
- [Catechin co-treated with Grape Seed Proanthocyanidins] results in increased expression of H2BC3 mRNA (PMID 24763279)
- [Catechin co-treated with Grape Seed Proanthocyanidins] results in increased expression of H2BC8 mRNA (PMID 24763279)
- [Catechin co-treated with Grape Seed Proanthocyanidins] results in increased expression of H2BC9 mRNA (PMID 24763279)
- [Catechin co-treated with Grape Seed Proanthocyanidins] results in increased expression of H3C12 mRNA (PMID 24763279)
- [Catechin co-treated with Grape Seed Proanthocyanidins] results in increased expression of H4C15 mRNA (PMID 24763279)
- [Catechin co-treated with Grape Seed Proanthocyanidins] results in increased expression of H4C8 mRNA (PMID 24763279)
- [Catechin co-treated with Grape Seed Proanthocyanidins] results in increased expression of HBP1 mRNA (PMID 24763279)
- [Catechin co-treated with Grape Seed Proanthocyanidins] results in decreased expression of HEPACAM mRNA (PMID 24763279)
- [Catechin co-treated with Grape Seed Proanthocyanidins] results in decreased expression of HEXIM1 mRNA (PMID 24763279)
- [Catechin co-treated with Grape Seed Proanthocyanidins] results in increased expression of HIF1A mRNA (PMID 24763279)
- Catechin inhibits the reaction [Oxygen deficiency results in increased expression of HIF1A protein] (PMID 35883890)
- [Catechin co-treated with Grape Seed Proanthocyanidins] results in increased expression of HIVEP1 mRNA (PMID 24763279)
- [Catechin co-treated with Grape Seed Proanthocyanidins] results in increased expression of HLA-DOA mRNA (PMID 24763279)
- [Catechin co-treated with Grape Seed Proanthocyanidins] results in increased expression of HMGA2 mRNA (PMID 24763279)
- [Catechin co-treated with Grape Seed Proanthocyanidins] results in increased expression of HMGCLL1 mRNA (PMID 24763279)
- [Catechin co-treated with Grape Seed Proanthocyanidins] results in increased expression of HMGCS2 mRNA (PMID 24763279)
- [Catechin co-treated with Grape Seed Proanthocyanidins] results in increased expression of HNRNPH2 mRNA (PMID 24763279)
- [Catechin co-treated with Grape Seed Proanthocyanidins] results in decreased expression of HOOK2 mRNA (PMID 24763279)
- [Catechin co-treated with Grape Seed Proanthocyanidins] results in increased expression of HOPX mRNA (PMID 24763279)
- [Catechin co-treated with Grape Seed Proanthocyanidins] results in decreased expression of HOXB2 mRNA (PMID 24763279)
- [Catechin co-treated with Grape Seed Proanthocyanidins] results in decreased expression of HOXC10 mRNA (PMID 24763279)
- [Catechin co-treated with Grape Seed Proanthocyanidins] results in increased expression of HOXC11 mRNA (PMID 24763279)
- [Catechin co-treated with Grape Seed Proanthocyanidins] results in increased expression of HOXD9 mRNA (PMID 24763279)
- [Catechin co-treated with Grape Seed Proanthocyanidins] results in increased expression of HS3ST3B1 mRNA (PMID 24763279)
- [Catechin co-treated with Grape Seed Proanthocyanidins] results in increased expression of HS6ST3 mRNA (PMID 24763279)
- Catechin inhibits the reaction [tert-Butylhydroperoxide results in decreased expression of HSD11B1 mRNA] (PMID 29935159)
- [Oxygen deficiency co-treated with Catechin] results in increased expression of HSPA1A mRNA (PMID 35883890)
- [Catechin co-treated with Grape Seed Proanthocyanidins] results in increased expression of IFNLR1 mRNA (PMID 24763279)
- [Catechin co-treated with Grape Seed Proanthocyanidins] results in increased expression of IGBP1 mRNA (PMID 24763279)
- [Catechin co-treated with Grape Seed Proanthocyanidins] results in decreased expression of IGFBP5 mRNA (PMID 24763279)
- [Catechin co-treated with Grape Seed Proanthocyanidins] results in increased expression of IGFBPL1 mRNA (PMID 24763279)
- [Catechin co-treated with Grape Seed Proanthocyanidins] results in increased expression of IGSF1 mRNA (PMID 24763279)
- [Catechin co-treated with Grape Seed Proanthocyanidins] results in increased expression of IL17RA mRNA (PMID 24763279)
- Catechin analog inhibits the reaction [Lipopolysaccharides results in increased secretion of IL1B protein] (PMID 26187476)
- Catechin inhibits the reaction [Glucose results in increased expression of IL1B mRNA] (PMID 19557821)
- Catechin inhibits the reaction [Glucose results in increased expression of IL1B protein] (PMID 19557821)
- Catechin inhibits the reaction [S100B protein results in increased expression of IL1B mRNA] (PMID 17103373)
- [epigallocatechin gallate co-treated with gallocatechol co-treated with epicatechin gallate co-treated with Catechin analog] inhibits the reaction [Lipopolysaccharides results in increased secretion of IL1B protein] (PMID 26187476)
- [Catechin co-treated with Grape Seed Proanthocyanidins] results in decreased expression of IL2 mRNA (PMID 24763279)
- [Catechin co-treated with Grape Seed Proanthocyanidins] results in decreased expression of IL2RB mRNA (PMID 24763279)
- Catechin analog inhibits the reaction [Lipopolysaccharides results in increased secretion of IL6 protein] (PMID 26187476)
- [epigallocatechin gallate co-treated with gallocatechol co-treated with epicatechin gallate co-treated with Catechin analog] inhibits the reaction [Lipopolysaccharides results in increased secretion of IL6 protein] (PMID 26187476)
- [Catechin co-treated with Grape Seed Proanthocyanidins] results in increased expression of ING3 mRNA (PMID 24763279)
- [Catechin co-treated with Grape Seed Proanthocyanidins] results in increased expression of INPP5F mRNA (PMID 24763279)
- Catechin inhibits the reaction [Glucose results in decreased expression of INSR protein] (PMID 24262486)
- Catechin inhibits the reaction [Glucose results in decreased expression of INSR protein modified form] (PMID 24262486)
- [Catechin co-treated with Grape Seed Proanthocyanidins] results in decreased expression of INTS1 mRNA (PMID 24763279)
- [Catechin co-treated with Grape Seed Proanthocyanidins] results in increased expression of INTS5 mRNA (PMID 24763279)
- [Catechin co-treated with Grape Seed Proanthocyanidins] results in decreased expression of IP6K2 mRNA (PMID 24763279)
- Catechin inhibits the reaction [Glucose results in decreased expression of IRS1 protein] (PMID 24262486)
- Catechin inhibits the reaction [Glucose results in decreased expression of IRS1 protein modified form] (PMID 24262486)
- Catechin inhibits the reaction [Glucose results in decreased expression of IRS2 protein] (PMID 24262486)
- Catechin inhibits the reaction [Glucose results in decreased expression of IRS2 protein modified form] (PMID 24262486)
- [Catechin co-treated with Grape Seed Proanthocyanidins] results in increased expression of IRS4 mRNA (PMID 24763279)
- [Catechin co-treated with Grape Seed Proanthocyanidins] results in increased expression of ITGA6 mRNA (PMID 24763279)
- Catechin inhibits the reaction [S100B protein results in increased expression of ITGB2 mRNA] (PMID 17103373)
- [Catechin co-treated with Grape Seed Proanthocyanidins] results in decreased expression of ITPA mRNA (PMID 24763279)
- [Catechin co-treated with Grape Seed Proanthocyanidins] results in increased expression of IVNS1ABP mRNA (PMID 24763279)
- [Catechin co-treated with Grape Seed Proanthocyanidins] results in increased expression of JAZF1 mRNA (PMID 24763279)
- [Catechin co-treated with Grape Seed Proanthocyanidins] results in increased expression of JDP2 mRNA (PMID 24763279)
- [Catechin co-treated with Grape Seed Proanthocyanidins] results in decreased expression of JOSD1 mRNA (PMID 24763279)
- [Catechin co-treated with Grape Seed Proanthocyanidins] results in increased expression of KATNIP mRNA (PMID 24763279)
- [Catechin co-treated with Grape Seed Proanthocyanidins] results in decreased expression of KCNC2 mRNA (PMID 24763279)
- [Catechin co-treated with Grape Seed Proanthocyanidins] results in decreased expression of KCNJ6 mRNA (PMID 24763279)
- [Catechin co-treated with Grape Seed Proanthocyanidins] results in decreased expression of KCNS3 mRNA (PMID 24763279)
- [Catechin co-treated with Grape Seed Proanthocyanidins] results in decreased expression of KCNT1 mRNA (PMID 24763279)
- [Catechin co-treated with Grape Seed Proanthocyanidins] results in increased expression of KCNT2 mRNA (PMID 24763279)
- [Catechin co-treated with Grape Seed Proanthocyanidins] results in increased expression of KCTD5 mRNA (PMID 24763279)
- [Catechin co-treated with Grape Seed Proanthocyanidins] results in decreased expression of KDM5C mRNA (PMID 24763279)
- [Catechin co-treated with Grape Seed Proanthocyanidins] results in increased expression of KIDINS220 mRNA (PMID 24763279)
- [Catechin co-treated with Grape Seed Proanthocyanidins] results in decreased expression of KIT mRNA (PMID 24763279)
- [Catechin co-treated with Grape Seed Proanthocyanidins] results in increased expression of KLF5 mRNA (PMID 24763279)
- [Catechin co-treated with Grape Seed Proanthocyanidins] results in increased expression of KLHL8 mRNA (PMID 24763279)
- [Catechin co-treated with Grape Seed Proanthocyanidins] results in increased expression of KLK2 mRNA (PMID 24763279)
- [Catechin co-treated with Grape Seed Proanthocyanidins] results in decreased expression of KNTC1 mRNA (PMID 24763279)
- [Catechin co-treated with Grape Seed Proanthocyanidins] results in decreased expression of KPNA2 mRNA (PMID 24763279)
- [Catechin co-treated with Grape Seed Proanthocyanidins] results in decreased expression of KRABD3 mRNA (PMID 24763279)
- [Catechin co-treated with Grape Seed Proanthocyanidins] results in increased expression of KRTAP10-5 mRNA (PMID 24763279)
- [Catechin co-treated with Grape Seed Proanthocyanidins] results in increased expression of KRTAP12-2 mRNA (PMID 24763279)
- [Catechin co-treated with Grape Seed Proanthocyanidins] results in decreased expression of KRTAP13-2 mRNA (PMID 24763279)
- [Catechin co-treated with Grape Seed Proanthocyanidins] results in decreased expression of KRTAP19-4 mRNA (PMID 24763279)
- [Catechin co-treated with Grape Seed Proanthocyanidins] results in decreased expression of KRTAP9-9 mRNA (PMID 24763279)
- [Catechin co-treated with Grape Seed Proanthocyanidins] results in increased expression of KRTCAP2 mRNA (PMID 24763279)
- [Catechin co-treated with Grape Seed Proanthocyanidins] results in decreased expression of LACTB2 mRNA (PMID 24763279)
- [Catechin co-treated with Grape Seed Proanthocyanidins] results in increased expression of LAMA4 mRNA (PMID 24763279)
- [Catechin co-treated with Grape Seed Proanthocyanidins] results in decreased expression of LAMC3 mRNA (PMID 24763279)
- [Catechin co-treated with Grape Seed Proanthocyanidins] results in increased expression of LANCL3 mRNA (PMID 24763279)
- [Catechin co-treated with Grape Seed Proanthocyanidins] results in decreased expression of LHX3 mRNA (PMID 24763279)
- [Catechin co-treated with Grape Seed Proanthocyanidins] results in decreased expression of LIG1 mRNA (PMID 24763279)
- [Catechin co-treated with Grape Seed Proanthocyanidins] results in decreased expression of LILRB1 mRNA (PMID 24763279)
- [Catechin co-treated with Grape Seed Proanthocyanidins] results in increased expression of LIN37 mRNA (PMID 24763279)
- [Catechin co-treated with Grape Seed Proanthocyanidins] results in decreased expression of LINC00265 mRNA (PMID 24763279)
- [Catechin co-treated with Grape Seed Proanthocyanidins] results in decreased expression of LINC00324 mRNA (PMID 24763279)
- [Catechin co-treated with Grape Seed Proanthocyanidins] results in decreased expression of LINC00596 mRNA (PMID 24763279)
- [Catechin co-treated with Grape Seed Proanthocyanidins] results in decreased expression of LINC00700 mRNA (PMID 24763279)
- [Catechin co-treated with Grape Seed Proanthocyanidins] results in decreased expression of LINC00705 mRNA (PMID 24763279)
- [Catechin co-treated with Grape Seed Proanthocyanidins] results in increased expression of LINC00899 mRNA (PMID 24763279)
